Pathway figure: Proposed model depicting the molecular mechanisms regulating the early events of germination by carbon source sensing in A
Paper: The Heterotrimeric G-Protein GanB(α)-SfaD(β)-GpgA(γ) Is a Carbon Source Sensor Involved in Early cAMP-Dependent Germination in Aspergillus nidulans. Anne Lafon, et al. Genetics. 2005 Sep;171(1):71-80. PMC1456537, F6
Text mining of the figure suggests these Homo sapiens genes: PRKACG, PRKAR2B, PRKAR1B, PRKACB, PRKAR2A, PRKACA, NMUR1, PRKAR1A

Caption: Proposed model depicting the molecular mechanisms regulating the early events of germination by carbon source sensing in A. nidulans. Sensing of an external carbon source triggers activation of the heterotrimeric G-protein GanB(Gα)-SfaD(Gβ)-GpgA(γ), which in turn initiates the early events of conidial germination through activation the cAMP/PKA pathway. The Gα-subunit (GanB) appears to be the primary signaling element responsible for activation of the cAMP/PKA pathway. The Gβγ-dimer SfaD-GpgA is necessary for proper activation of GanB by carbon source sensing. RgsA is involved in downregulation of cAMP-PKA-dependent germination through inhibition of the GanB activity.
